Relations of Homo sapiens RNVU1-18 in Comparative Toxicogenomics Database, through Pathway Commons

RNVU1-18 is affected by 5-aza-2'-deoxycytidine [PMID 23300844]; butanal [PMID 26079696]; chloropicrin [PMID 26352163]; cisplatin [PMID 23300844]; doxorubicin [PMID 29803840]; leflunomide [PMID 28988120]; pioglitazone [PMID 30031879].